A KEGG ortholog group

Pathways
Integrin signaling (map04518)
Regulation of actin cytoskeleton (map04810)

Functional classification
KEGG Orthology (KO) > Brite Hierarchies > Protein families: signaling and cellular processes > Cell adhesion molecules
KEGG Orthology (KO) > Brite Hierarchies > Protein families: signaling and cellular processes > CD molecules
Cell adhesion molecules > Integrins > Integrin alpha subunits
CD molecules > Proteins

This ortholog is integrin alpha E.
KEGG ortholog K06524
Symbol: ITGAE, CD103

Genes in model organisms
Homo sapiens (human): ITGAE
Mus musculus (house mouse): Itgae
Rattus norvegicus (rat): Itgae
Danio rerio (zebrafish): itgae.2

References
Shaw SK et al. Molecular cloning of the human mucosal lymphocyte integrin alpha E subunit. Unusual structure and restricted RNA distribution. J Biol Chem 269:6016-25 (1994) PMID:8119947
Uss E et al. CD103 is a marker for alloantigen-induced regulatory CD8+ T cells. J Immunol 177:2775-83 (2006) doi:10.4049/jimmunol.177.5.2775
